Protein phosphorylation driven by intracellular calcium oscillations: A kinetic analysis (CellML model, repository biosimulations/biosimulations-physiome)

Publication: PMID 1316185

This model has been built with the differential expressions in Dupont and Goldbeter's 1992 paper. This file is known to run in PCEnv and COR, and variables for constants (K1 and K2) can be altered to produce all cases of figure 4 in the paper. The current parameterization is set to reproduce K1=K2 = 0.01 (note the erratum received in 1995: figure4c is produced by K1=K2=1, and not 10 as stated in the paper). Initial conditions for Z, Y and Wstar were set by letting the model settle into a steady state.
Abstract: Given the ubiquitous nature of signal-induced Ca2+ oscillations, the question arises as to how cellular responses are affected by repetitive Ca2+ spikes. Among these responses, we focus on those involving protein phosphorylation. We examine, by numerical simulations of a theoretical model, the situation where a protein is phosphorylated by a Ca2+-activated kinase and dephosphorylated by a phosphatase. This reversible phosphorylation system is coupled to a mechanism generating cytosolic Ca2+ oscillations; for definiteness, this oscillatory mechanism is based on the process of Ca2+-induced Ca2+ release. The analysis shows that the average fraction of phosphorylated protein increases with the frequency of repetitive Ca2+ spikes; the latter frequency generally rises with the extent of external stimulation. Protein phosphorylation therefore provides a mechanism for the encoding of the external stimulation in terms of the frequency of signal-induced Ca2+ oscillations. Such a frequency encoding requires precise kinetic conditions on the Michaelis-Menten constants of the kinase and phosphatase, their maximal rates, and the degree of cooperativity in kinase activation by Ca2+. In particular, the most efficient encoding of Ca2+ oscillations based on protein phosphorylation occurs in conditions of zero-order ultrasensitivity, when the kinase and phosphatase are saturated by their protein substrate. The kinetic analysis uncovers a wide variety of temporal patterns of phosphorylation that could be driven by signal-induced Ca2+ oscillations.
The riginal paper reference is cited below:
Protein phosphorylation driven by intracellular calcium oscillations: A kinetic analysis, Dupont G, Goldbeter A 1992, Biophysical Chemistry 41, 257-270. PubMedID: 1316185

Component parameters
  values: VM2 = 65 micromolar min, VM3 = 500 micromolar min, KR = 2 micromolar, KA = 0.9 micromolar, KP = 1 micromolar, n = 2, m = 2, p = 4, kf = 1 per minute, k = 10 per minute
  v2 = VM2 * Z^n / (KP^n + Z^n)
  v3 = VM3 * Y^m / (KR^m + Y^m) * Z^p / (KA^p + Z^p)
Component cytosol
  values: v0 = 1 micromolar min, v1beta = 2.7 micromolar min, Z = 0.26 micromolar
  d(Z)/dtime = v0 + v1beta - v2 + v3 + kf * Y - k * Z
Component insensitive_pool
  values: Y = 1.7 micromolar
  d(Y)/dtime = v2 - v3 - kf * Y
Component phosphorylation
  values: vP = 2.5 micromolar min, K1 = 0.01, K2 = 0.01, WT = 1 micromolar, Wstar = 0.37
  d(Wstar)/dtime = vP / WT * (vK / vP * (1 - Wstar) / (K1 + 1 - Wstar) - Wstar / (K2 + Wstar))
Component kinase_reaction
  values: vMK = 20 micromolar min, Ka = 2.5 micromolar, q = 1
  vK = vMK * Z^q / (Ka^q + Z^q)